Activation of the MAPK pathway through a BRAFV600E mutation.Notes: (A) Normal signaling of the BRAF pathway
Vemurafenib: an evidence-based review of its clinical utility in the treatment of metastatic melanoma. Abhisek Swaika, et al. Drug Des Devel Ther. 2014;8:775-787. PMC4064951, F1

Activation of the MAPK pathway through a BRAFV600E mutation.Notes: (A) Normal signaling of the BRAF pathway. The BRAF pathway initiates signaling through extracellular growth factor domains. RAS family members are subsequently activated through receptor tyrosine kinases domains, and activation of RAS proteins bind RAF isoforms leading to activation of RAF, followed by MEK, and the final step of phosphorylation of ERK. The net effect leads toward increased cell survival and decreased apoptosis. (B) BRAF mutant pathway. In the presence of an activating BRAFV600E mutation, BRAF no longer requires dimerization with RAS, and therefore remains constitutively active. (C) Inhibition of BRAF mutant pathway. The addition of vemurafenib inhibits mutant BRAF, thereby stopping downstream activation of the MAPK pathway, and thereby decreasing cellular proliferation and inducing apoptosis.Abbreviations: ERK, extracellular signal regulated kinase; MAPK, mitogen-activated protein kinase; RAF, rapidly accelerated fibrosarcoma; RAS, rat sarcoma virus monologue; RTK, receptor tyrosine kinases.
